L-proline biosynthesis in Methylobacillus flagellatus (strain ATCC 51484 / DSM 6875 / VKM B-1610 / KT)

Class: Amino-acid biosynthesis

Sub-pathway: L-glutamate 5-semialdehyde from L-glutamate
Step 1 of 2: Glutamate 5-kinase, gene proB (Mfla_2216), UniProt Q1GZ54, EC 2.7.2.11
  L-glutamate + ATP = L-glutamyl 5-phosphate + ADP [RHEA:14877]
  Location: Cytoplasm
  Function: Catalyzes the transfer of a phosphate group to glutamate to form L-glutamate 5-phosphate.
  Evidence for the pathway: by sequence model
Step 2 of 2: Gamma-glutamyl phosphate reductase, gene proA (Mfla_2158), UniProt Q1GZB2, EC 1.2.1.41
  L-glutamate 5-semialdehyde + phosphate + NADP(+) = L-glutamyl 5-phosphate + NADPH + H(+) [RHEA:19541]
  Location: Cytoplasm
  Evidence for the pathway: by sequence model
